MNXR151264: reaction in the MetaNetX namespace

Reaction: a reduced ferredoxin [iron-sulfur] cluster [side 1] = an oxidized ferredoxin [iron-sulfur] cluster [side 1] + e(-) [side 2]
Not balanced or not checked. Transport between compartments.
Compounds:
- a reduced ferredoxin [iron-sulfur] cluster (MNXM169; metacycM:Reduced-ferredoxins), Fe2S2*8, charge 1, SMILES [*][*][Fe+2]1([*][*])[S-2][Fe+3]([*][*])([*][*])[S-2]1
- an oxidized ferredoxin [iron-sulfur] cluster (MNXM178; metacycM:Oxidized-ferredoxins), Fe2S2*8, charge 2, SMILES [*][*][Fe+3]1([*][*])[S-2][Fe+3]([*][*])([*][*])[S-2]1
- e(-) (MNXM861; chebi:10545)

The same reaction in each source database:
- MetaCyc RXN-15468: an oxidized ferredoxin [iron-sulfur] cluster [outside] + E- [inside] => a reduced ferredoxin [iron-sulfur] cluster [outside]
